Candidate Homo sapiens genes, from OCR of the figure and alias matching: CTD, TRIM25, MAVS, IRF3

Caption: Schematic of RIG-I activation in the context of influenza infection. NS1 interferes with three steps in RIG-I activation, which allows it to perform its overall function of antagonizing the innate immune response. The effect of the R21Q mutation on these three specific functions of NS1 was assessed in this work. These assessments are indicated in the schematic by their respective steps in the RIG-I activation pathway. A, NS1 is posited to antagonize RIG-I activation by shielding the presence of dsRNA structures from host proteins by directly interacting with these dsRNA structures (). The structural basis of dsRNA recognition by NS1 of IVA is illustrated () (PDB: 2ZKO). As indicated in , the R21Q mutation has no effect on the ability of the NS1RBD to bind dsRNA. B, NS1 was previously determined to interact directly with the second CARD of RIG-I, with the R21Q mutation abolishing this interaction (). Additional data presented in this work supports this observation (C) and indicate that the R21Q mutation also reduces NS1's ability to inhibit ubiquitination of 2CARDs (, A and B). A hypothetical model of the interaction between the NS1RBD and CARD2 is illustrated, using previously solved structures of 2CARDs (PDB: 4NQK) () and the NS1RBD (PDB: 2N74) (). The most critical position of 2CARD ubiquitination (Lys172) is indicated in yellow. C, TRIM25 is the E3 ubiquitin ligase responsible for Lys63-specific polyubiquitination of 2CARDs of RIG-I at position Lys172. NS1 interacts directly with TRIM25 to inhibit RIG-I ubiquitination, suppressing activation of the RIG-I pathway (). The structural basis of NS1-mediated TRIM25 (PDB: 5NT2) inhibition is illustrated. As indicated in , the R21Q mutation does not abolish the interaction between NS1 and TRIM25.
Paper: The influenza NS1 protein modulates RIG-I activation via a strain-specific direct interaction with the second CARD of RIG-I. Alexander S. Jureka, et al. J Biol Chem. 2020 Jan 24;295(4):1153-1164. PMC6983837, F10
Pathway figure: RIG-I activation in the context of influenza infection
